Candidate Homo sapiens genes, from OCR of the figure and alias matching: IFNG, CCR6, FAS, ATIC, NDUFA13

Caption: A proposed model depicting the opposing roles of type I and type II NKT cells in inflammatory diseases in the liver. Type I NKT cells are rapidly activated following liver injuries induced by alcohol, high-fat diet, ischemia and/or gut-derived microbial products. Liver-resident antigen-presenting cells, such as KCs, and TLRs/cytokines mediate their activation, which results in the cytokine/chemokine-dependent recruitment of myeloid cells (CD11b+Gr-1+) and neutrophils, and the activation of HSC and NK cells. These cellular interactions lead to steatosis, fibrosis and hepatocyte necrosis. These events are also involved in the development of HCC. In contrast, type II NKT cells are activated following the presentation of self-lipids, such as sulfatide and LPC, which results in the induction of a cross-regulatory pathway that inhibits type I NKT cells, tolerizes cDCs and blocks the inflammatory cascade and liver disease. cDCs, conventional DCs; HCC, hepatocellular carcinoma; HSC, hepatic stellate cell; KC, Kupffer cell; LPC, lysophosphatidylcholine; NK, natural killer; NKT, natural killer T cells; OPN, osteopontin; TLR, toll-like receptor.
Paper: NKT cell subsets as key participants in liver physiology and pathology. Keya Bandyopadhyay, et al. Cell Mol Immunol. 2016 May;13(3):337-346. PMC4856801, Figure 1
Pathway figure: Proposed model depicting the opposing roles of type I and type II NKT cells in inflammatory diseases in the liver
